A KEGG ortholog group

[Functional classification]
KEGG Orthology (KO) > Not Included in Pathway or Brite > Unclassified: metabolism > Lipid metabolism

Name of this ortholog: lipid phosphate phosphatase-related protein type 3/4
KEGG ortholog K19582
Symbol: LPPR3_4

[Genes in model organisms]
Homo sapiens (human): PLPPR3, PLPPR4
Mus musculus (house mouse): Plppr3, Plppr4
Rattus norvegicus (rat): Plppr4, Plppr3
Danio rerio (zebrafish): plppr3a, plppr4a, plppr3b, plppr4b

[References]
Brauer AU et al. A new phospholipid phosphatase, PRG-1, is involved in axon growth and regenerative sprouting. Nat Neurosci 6:572-8 (2003) doi:10.1038/nn1052
